Automatic matches of the figure's words to Homo sapiens gene names (unchecked): PIK3R6, MAP2K7, MAP2K3, MAP2K6, PIK3R5, MAPK1, PIK3CG, MAPK3, MAP2K4, RAC3, RAC1, MAPK11, MAP2K5, PIK3CD, PIK3CB, RHOG, PIK3R4, RAC2, PTEN, PIK3CA, AKT3, MAPK8, AKT1, MAPK13, MAPK12, PIK3R3, MAPK10, AKT2, MAPK9, MAPK14

Caption: Scheme of proposed tumor cell signaling network to control polarity, proliferation, and apoptosis. T4-2 signaling network. PI3K activity is increased in tumor cells as a result of aberrant signaling from cell–ECM and cell–growth factor receptor interactions. The consequent activation of Akt contributes to the increased cellular proliferation through downstream pro-proliferation and anti-apoptotic pathways. Increased PIP3 also leads to up-regulation of Rac1 through activation of Rac1-specific GEF activity, resulting in altered organization of the actin cytoskeleton, formation and maintenance of tight junctions, and directionality of vesicle trafficking, effects that combine to disorganize the tissue structure. Thus, each pathway independently affects cellular behavior, but the synergistic effect leads to the tumor phenotype. (★) Cross-modulation in 3D lrBM. Inhibition at any of these pressure points results in normalization of the expression and activity at each of the other points, with concomitant normalization of downstream signaling pathways.
Paper: Polarity and proliferation are controlled by distinct signaling pathways downstream of PI3-kinase in breast epithelial tumor cells. Hong Liu, et al. J Cell Biol. 2004 Feb 16;164(4):603-612. PMC2171976, F7
Pathway figure: Scheme of proposed tumor cell signaling network to control polarity, proliferation, and apoptosis
